MNXR167528: reaction in the MetaNetX namespace

Reaction: N-(acetyl)-sphing-4-enine (MNXM1107513) + 1-octadecanoyl-2-(9Z-octadecenoyl)-sn-glycero-3-phosphocholine (MNXM32526) = 2-(9Z-octadecenoyl)-sn-glycero-3-phosphocholine (MNXM1364346) + 1-octadecanoyl-N-(acetyl)-sphing-4-enine (MNXM146051)
Mass and charge balanced.

The same reaction in each source database:
- Rhea 38799: 1-octadecanoyl-2-(9Z-octadecenoyl)-sn-glycero-3-phosphocholine + N-(acetyl)-sphing-4-enine = 1-octadecanoyl-N-(acetyl)-sphing-4-enine + 2-(9Z-octadecenoyl)-sn-glycero-3-phosphocholine
